Text mining of the figure suggests these Homo sapiens genes: CYP3A4, CYP1A1, CYP1A2, CYP2C9, CYP2D6, CYP2E1, CYP2C19, CYP3A5, CYP1B1, UGT1A4, UGT1A8, UGT1A10

Caption: TAM metabolization pathway. Combined metabolic pathway prediction of TAM in the human liver adapted from different sources [29,30,45] (* main responsible enzyme for metabolization. Illustration modified by Servier Medical Art—License CC BY 3.0; https://smart.servier.com (accessed on 17 April 2025))
Paper: Mono-CYP CHO Model: A Recombinant Chinese Hamster Ovary Cell Platform for Investigating CYP-Specific Tamoxifen Metabolism. Christian Schulz, et al. Int J Mol Sci. 2025 May;26(9). PMC12071759, F1
Pathway figure: TAM metabolization pathway
